hsa-miR-3916
Homo sapiens, DIANA-TarBase

Experimentally supported targets (12):
CBFA2T2, HLA-DMB, IRF9, ITSN2, KCTD12, PDE6G, PRPF38A, PTCD3, S1PR4, SNX29, TET3, TIAM2
